RHEA:81179: 4-hydroxy-3-methoxy-5-polyprenylbenzoate decarboxylase

Enzyme classification: EC 4.1.1.130, 4-hydroxy-3-methoxy-5-polyprenylbenzoate decarboxylase
Equation: a 4-hydroxy-3-methoxy-5-(all-trans-polyprenyl)benzoate + H(+) = a 2-methoxy-6-(all-trans-polyprenyl)phenol + CO2
Left side:
- a 4-hydroxy-3-methoxy-5-(all-trans-polyprenyl)benzoate: POLYMER:10931; formula C8H7O4(C5H8)n, charge (-1)(0)n; polymer of CHEBI:84443
- H(+) [hydron]: CHEBI:15378; formula H, charge 1; SMILES [H+]
Right side:
- a 2-methoxy-6-(all-trans-polyprenyl)phenol: POLYMER:9551; formula C7H8O2(C5H8)n, charge (0)(0)n; polymer of CHEBI:62731
- CO2 [carbon dioxide]: CHEBI:16526; formula CO2, charge 0; SMILES O=C=O
Status: approved, chemically balanced.
Gene Ontology function: GO:0120539 4-hydroxy-3-methoxy-5-polyprenylbenzoate decarboxylase activity
Cross-references: MetaCyc RXN-24719; KEGG R08772
General form of 5 reaction(s):
- 4-hydroxy-3-methoxy-5-(all-trans-hexaprenyl)benzoate + H(+) = 2-methoxy-6-(all-trans-hexaprenyl)phenol + CO2 (RHEA:44768)
- 4-hydroxy-3-methoxy-5-(all-trans-heptaprenyl)benzoate + H(+) = 2-methoxy-6-(all-trans-heptaprenyl)phenol + CO2 (RHEA:81263)
- 4-hydroxy-3-methoxy-5-(all-trans-octaprenyl)benzoate + H(+) = 2-methoxy-6-(all-trans-octaprenyl)phenol + CO2 (RHEA:81267)
- 4-hydroxy-3-methoxy-(5-all-trans-nonaprenyl)benzoate + H(+) = 2-methoxy-6-(all-trans-nonaprenyl)phenol + CO2 (RHEA:81271)
- 4-hydroxy-3-methoxy-5-(all-trans-decaprenyl)benzoate + H(+) = 2-methoxy-6-(all-trans-decaprenyl)phenol + CO2 (RHEA:81275)

Enzymes curated in Swiss-Prot (93 proteins, 90 organisms):
- Aedes aegypti (Yellowfever mosquito) (Culex aegypti): AAEL014646, Ubiquinone biosynthesis protein COQ4 homolog, mitochondrial (Q16FT5; by sequence model)
- Ajellomyces capsulatus (strain G186AR / H82 / ATCC MYA-2454 / RMSCC 2432) (Darling's disease fungus) (Histoplasma capsulatum): COQ4, Ubiquinone biosynthesis protein COQ4, mitochondrial (C0NJU0; by sequence model)
- Ajellomyces dermatitidis (strain ER-3 / ATCC MYA-2586) (Blastomyces dermatitidis): COQ4, Ubiquinone biosynthesis protein COQ4, mitochondrial (C5GPP9; by sequence model)
- Anopheles gambiae (African malaria mosquito): AGAP005199, Ubiquinone biosynthesis protein COQ4 homolog, mitochondrial (Q7Q9J8; by sequence model)
- Arabidopsis thaliana (Mouse-ear cress): At2g03690, Ubiquinone biosynthesis protein COQ4 homolog, mitochondrial (Q9ZPR0; by sequence model)
- Arthroderma otae (strain ATCC MYA-4605 / CBS 113480) (Microsporum canis): COQ4, Ubiquinone biosynthesis protein COQ4, mitochondrial (C5FZH5; by sequence model)
- Aspergillus clavatus (strain ATCC 1007 / CBS 513.65 / DSM 816 / NCTC 3887 / NRRL 1 / QM 1276 / 107): coq4, Ubiquinone biosynthesis protein coq4, mitochondrial (A1CJA9; by sequence model)
- Aspergillus fischeri (strain ATCC 1020 / DSM 3700 / CBS 544.65 / FGSC A1164 / JCM 1740 / NRRL 181 / WB 181) (Neosartorya fischeri): coq4, Ubiquinone biosynthesis protein coq4, mitochondrial (A1D871; by sequence model)
- Aspergillus flavus (strain ATCC 200026 / FGSC A1120 / IAM 13836 / NRRL 3357 / JCM 12722 / SRRC 167): coq4, Ubiquinone biosynthesis protein coq4, mitochondrial (B8NV05; by sequence model)
- Aspergillus fumigatus (strain ATCC MYA-4609 / CBS 101355 / FGSC A1100 / Af293) (Neosartorya fumigata): coq4, Ubiquinone biosynthesis protein coq4, mitochondrial (Q4WWM6; by sequence model)
- Aspergillus fumigatus (strain CBS 144.89 / FGSC A1163 / CEA10) (Neosartorya fumigata): coq4, Ubiquinone biosynthesis protein coq4, mitochondrial (B0XYZ8; by sequence model)
- Aspergillus nidulans (strain FGSC A4 / ATCC 38163 / CBS 112.46 / NRRL 194 / M139) (Emericella nidulans): coq4, Ubiquinone biosynthesis protein coq4, mitochondrial (Q5B3X3; by sequence model)
- Aspergillus niger (strain ATCC MYA-4892 / CBS 513.88 / FGSC A1513): coq4, Ubiquinone biosynthesis protein coq4, mitochondrial (A5ABP2; by sequence model)
- Aspergillus oryzae (strain ATCC 42149 / RIB 40) (Yellow koji mold): coq4, Ubiquinone biosynthesis protein coq4, mitochondrial (Q2U523; by sequence model)
- Aspergillus terreus (strain NIH 2624 / FGSC A1156): coq4, Ubiquinone biosynthesis protein coq4, mitochondrial (Q0CC00; by sequence model)
- Blastomyces gilchristii (strain SLH14081) (Blastomyces dermatitidis): COQ4, Ubiquinone biosynthesis protein COQ4, mitochondrial (C5JV83; by sequence model)
- Bombyx mori (Silk moth): Ubiquinone biosynthesis protein COQ4 homolog, mitochondrial (Q1HPV1; by sequence model)
- Botrytis cinerea (strain B05.10) (Noble rot fungus) (Botryotinia fuckeliana): coq4, Ubiquinone biosynthesis protein coq4, mitochondrial (A6SS55; by sequence model)
- Caenorhabditis briggsae: coq-4, Ubiquinone biosynthesis protein coq-4, mitochondrial (C0HL93; by sequence model)
- Caenorhabditis elegans: coq-4, Ubiquinone biosynthesis protein coq-4, mitochondrial (P91428; by sequence model)
- Candida albicans (strain SC5314 / ATCC MYA-2876) (Yeast): COQ4, Ubiquinone biosynthesis protein COQ4, mitochondrial (Q5AI44; by sequence model)
- Candida albicans (strain WO-1) (Yeast): COQ4, Ubiquinone biosynthesis protein COQ4, mitochondrial (C4YEV9; by sequence model)
- Candida dubliniensis (strain CD36 / ATCC MYA-646 / CBS 7987 / NCPF 3949 / NRRL Y-17841) (Yeast): COQ4, Ubiquinone biosynthesis protein COQ4, mitochondrial (B9W797; by sequence model)
- Candida glabrata (strain ATCC 2001 / BCRC 20586 / JCM 3761 / NBRC 0622 / NRRL Y-65 / CBS 138) (Yeast) (Nakaseomyces glabratus): COQ4, Ubiquinone biosynthesis protein COQ4, mitochondrial (Q6FU88; by sequence model)
- Candida tropicalis (strain ATCC MYA-3404 / T1) (Yeast): COQ4, Ubiquinone biosynthesis protein COQ4, mitochondrial (C5MFD6; by sequence model)
- Chaetomium globosum (strain ATCC 6205 / CBS 148.51 / DSM 1962 / NBRC 6347 / NRRL 1970) (Soil fungus): COQ4, Ubiquinone biosynthesis protein COQ4, mitochondrial (Q2H4H9; by sequence model)
- Clavispora lusitaniae (strain ATCC 42720) (Yeast) (Candida lusitaniae): COQ4, Ubiquinone biosynthesis protein COQ4, mitochondrial (C4Y5Y7; by sequence model)
- Coccidioides immitis (strain RS) (Valley fever fungus): COQ4, Ubiquinone biosynthesis protein COQ4, mitochondrial (Q1EAH9; by sequence model)
- Coccidioides posadasii (strain C735) (Valley fever fungus): COQ4, Ubiquinone biosynthesis protein COQ4, mitochondrial (C5PIQ6; by sequence model)
- Coprinopsis cinerea (strain Okayama-7 / 130 / ATCC MYA-4618 / FGSC 9003) (Inky cap fungus) (Hormographiella aspergillata): COQ4, Ubiquinone biosynthesis protein COQ4, mitochondrial (A8P488; by sequence model)
- Cryptococcus deneoformans (strain B-3501A) (Cryptococcus neoformans var. neoformans serotype D): COQ4, Ubiquinone biosynthesis protein COQ4, mitochondrial (P0CM83; by sequence model)
- Cryptococcus deneoformans (strain JEC21 / ATCC MYA-565) (Cryptococcus neoformans var. neoformans serotype D): COQ4, Ubiquinone biosynthesis protein COQ4, mitochondrial (P0CM82; by sequence model)
- Cryptosporidium hominis: Chro.10049, Ubiquinone biosynthesis protein COQ4 homolog, mitochondrial (Q5CHB0; by similarity)
- Cryptosporidium parvum (strain Iowa II): cgd1_380, Ubiquinone biosynthesis protein COQ4 homolog, mitochondrial (Q5CT19; by sequence model)
- Culex quinquefasciatus (Southern house mosquito) (Culex pungens): CPIJ006564, Ubiquinone biosynthesis protein COQ4 homolog 1, mitochondrial (B0WH96; by sequence model); CPIJ019881, Ubiquinone biosynthesis protein COQ4 homolog 2, mitochondrial (B0XLA4; by sequence model)
- Danio rerio (Zebrafish) (Brachydanio rerio): coq4, Ubiquinone biosynthesis protein COQ4 homolog, mitochondrial (A9JR86; by sequence model)
- Debaryomyces hansenii (strain ATCC 36239 / CBS 767 / BCRC 21394 / JCM 1990 / NBRC 0083 / IGC 2968) (Yeast) (Torulaspora hansenii): COQ4, Ubiquinone biosynthesis protein COQ4, mitochondrial (Q6BHU2; by sequence model)
- Dictyostelium discoideum (Social amoeba): coq4, Ubiquinone biosynthesis protein COQ4 homolog, mitochondrial (Q54CZ2; by sequence model)
- Drosophila ananassae (Fruit fly): GF24309, Ubiquinone biosynthesis protein COQ4 homolog, mitochondrial (B3M6C8; by sequence model)
- Drosophila erecta (Fruit fly): GG15811, Ubiquinone biosynthesis protein COQ4 homolog, mitochondrial (B3NHV5; by sequence model)
- Drosophila grimshawi (Hawaiian fruit fly) (Idiomyia grimshawi): GH14907, Ubiquinone biosynthesis protein COQ4 homolog, mitochondrial (B4J252; by sequence model)
- Drosophila melanogaster (Fruit fly): Coq4, Ubiquinone biosynthesis protein COQ4 homolog, mitochondrial (Q9VVG6; by sequence model)
- Drosophila mojavensis (Fruit fly): GI12883, Ubiquinone biosynthesis protein COQ4 homolog, mitochondrial (B4KZ16; by sequence model)
- Drosophila persimilis (Fruit fly): GL15483, Ubiquinone biosynthesis protein COQ4 homolog, mitochondrial (B4H6M2; by sequence model)
- Drosophila pseudoobscura pseudoobscura (Fruit fly): GA16732, Ubiquinone biosynthesis protein COQ4 homolog, mitochondrial (Q2LZH7; by sequence model)
- Drosophila sechellia (Fruit fly): GM24332, Ubiquinone biosynthesis protein COQ4 homolog, mitochondrial (B4HKS2; by sequence model)
- Drosophila simulans (Fruit fly): GD12405, Ubiquinone biosynthesis protein COQ4 homolog, mitochondrial (B4QNU8; by sequence model)
- Drosophila virilis (Fruit fly): GJ13024, Ubiquinone biosynthesis protein COQ4 homolog, mitochondrial (B4LE89; by sequence model)
- Drosophila willistoni (Fruit fly): GK18052, Ubiquinone biosynthesis protein COQ4 homolog, mitochondrial (B4N6G2; by sequence model)
- Drosophila yakuba (Fruit fly): GE22150, Ubiquinone biosynthesis protein COQ4 homolog, mitochondrial (B4PJV6; by sequence model)
- Eremothecium gossypii (strain ATCC 10895 / CBS 109.51 / FGSC 9923 / NRRL Y-1056) (Yeast) (Ashbya gossypii): COQ4, Ubiquinone biosynthesis protein COQ4, mitochondrial (Q751B5; by sequence model)
- Histoplasma mississippiense (Darling's disease fungus): COQ4, Ubiquinone biosynthesis protein COQ4, mitochondrial (A6QW12; by sequence model)
- Kluyveromyces lactis (strain ATCC 8585 / CBS 2359 / DSM 70799 / NBRC 1267 / NRRL Y-1140 / WM37) (Yeast) (Candida sphaerica): COQ4, Ubiquinone biosynthesis protein COQ4, mitochondrial (Q6CQ92; by sequence model)
- Komagataella phaffii (strain GS115 / ATCC 20864) (Yeast) (Pichia pastoris): COQ4, Ubiquinone biosynthesis protein COQ4, mitochondrial (C4R5D8; by sequence model)
- Laccaria bicolor (strain S238N-H82 / ATCC MYA-4686) (Bicoloured deceiver) (Laccaria laccata var. bicolor): COQ4, Ubiquinone biosynthesis protein COQ4, mitochondrial (B0D5R2; by sequence model)
- Lachancea thermotolerans (strain ATCC 56472 / CBS 6340 / NRRL Y-8284) (Yeast) (Kluyveromyces thermotolerans): COQ4, Ubiquinone biosynthesis protein COQ4, mitochondrial (C5DKX0; by sequence model)
- Leishmania braziliensis: LbrM09_V2.1490, Ubiquinone biosynthesis protein COQ4 homolog, mitochondrial (A4H5X0; by sequence model)
- Leishmania infantum: LinJ09.1490, Ubiquinone biosynthesis protein COQ4 homolog, mitochondrial (A4HU65; by sequence model)
- Leishmania major: LmjF09.1430, Ubiquinone biosynthesis protein COQ4 homolog, mitochondrial (Q4QHN2; by sequence model)
- Lodderomyces elongisporus (strain ATCC 11503 / CBS 2605 / JCM 1781 / NBRC 1676 / NRRL YB-4239) (Yeast) (Saccharomyces elongisporus): COQ4, Ubiquinone biosynthesis protein COQ4, mitochondrial (A5DVZ3; by sequence model)
- Meyerozyma guilliermondii (strain ATCC 6260 / CBS 566 / DSM 6381 / JCM 1539 / NBRC 10279 / NRRL Y-324) (Yeast) (Candida guilliermondii): COQ4, Ubiquinone biosynthesis protein COQ4, mitochondrial (A5DMG2; by sequence model)
- Mycosarcoma maydis (Corn smut fungus) (Ustilago maydis): COQ4, Ubiquinone biosynthesis protein COQ4, mitochondrial (Q4P5W8; by sequence model)
- Nematostella vectensis (Starlet sea anemone): v1g191789, Ubiquinone biosynthesis protein COQ4 homolog, mitochondrial (A7SNR3; by sequence model)
- Neurospora crassa (strain ATCC 24698 / 74-OR23-1A / CBS 708.71 / DSM 1257 / FGSC 987): coq-4, Ubiquinone biosynthesis protein coq-4, mitochondrial (Q7SEQ9; by sequence model)
- Paracoccidioides brasiliensis (strain Pb03): COQ4, Ubiquinone biosynthesis protein COQ4, mitochondrial (C0SDJ3; by sequence model)
- Paracoccidioides brasiliensis (strain Pb18): COQ4, Ubiquinone biosynthesis protein COQ4, mitochondrial (C1GFQ2; by sequence model)
- Paracoccidioides lutzii (strain ATCC MYA-826 / Pb01) (Paracoccidioides brasiliensis): COQ4, Ubiquinone biosynthesis protein COQ4, mitochondrial (C1H563; by sequence model)
- Paramecium tetraurelia: GSPATT00020312001, Ubiquinone biosynthesis protein COQ4 homolog 1, mitochondrial (A0DUC3; by sequence model); GSPATT00023557001, Ubiquinone biosynthesis protein COQ4 homolog 2, mitochondrial (A0E513; by sequence model)
- Parastagonospora nodorum (strain SN15 / ATCC MYA-4574 / FGSC 10173) (Glume blotch fungus) (Phaeosphaeria nodorum): COQ4, Ubiquinone biosynthesis protein COQ4, mitochondrial (Q0V6R0; by sequence model)
- Penicillium rubens (strain ATCC 28089 / DSM 1075 / NRRL 1951 / Wisconsin 54-1255) (Penicillium chrysogenum): coq4, Ubiquinone biosynthesis protein coq4, mitochondrial (B6HEJ5; by sequence model)
- Plasmodium chabaudi chabaudi: PC000176.04.0, Ubiquinone biosynthesis protein COQ4 homolog, mitochondrial (Q4XQW7; by sequence model)
- Plasmodium falciparum (isolate 3D7): COQ4, Ubiquinone biosynthesis protein COQ4 homolog, mitochondrial (Q8IIP1; by sequence model)
- Plasmodium knowlesi (strain H): PKH_090950, Ubiquinone biosynthesis protein COQ4 homolog, mitochondrial (B3L4S4; by sequence model)
- Plasmodium vivax (strain Salvador I): PVX_091260, Ubiquinone biosynthesis protein COQ4 homolog, mitochondrial (A5K4D8; by sequence model)
- Plasmodium yoelii yoelii: PY05764, Ubiquinone biosynthesis protein COQ4 homolog, mitochondrial (Q7RCL6; by sequence model)
- Podospora anserina (strain S / ATCC MYA-4624 / DSM 980 / FGSC 10383) (Pleurage anserina): COQ4, Ubiquinone biosynthesis protein COQ4, mitochondrial (B2AU15; by sequence model)
- Pyrenophora tritici-repentis (strain Pt-1C-BFP) (Wheat tan spot fungus) (Drechslera tritici-repentis): coq4, Ubiquinone biosynthesis protein coq4, mitochondrial (B2WBF0; by sequence model)
- Pyricularia oryzae (strain 70-15 / ATCC MYA-4617 / FGSC 8958) (Rice blast fungus) (Magnaporthe oryzae): COQ4, Ubiquinone biosynthesis protein COQ4, mitochondrial (A4RBZ3; by sequence model)
- Scheffersomyces stipitis (strain ATCC 58785 / CBS 6054 / NBRC 10063 / NRRL Y-11545) (Yeast) (Pichia stipitis): COQ4, Ubiquinone biosynthesis protein COQ4, mitochondrial (A3LXH5; by sequence model)
- Sclerotinia sclerotiorum (strain ATCC 18683 / 1980 / Ss-1) (White mold) (Whetzelinia sclerotiorum): coq4, Ubiquinone biosynthesis protein coq4, mitochondrial (A7F6D9; by sequence model)
- Talaromyces marneffei (strain ATCC 18224 / CBS 334.59 / QM 7333) (Penicillium marneffei): coq4, Ubiquinone biosynthesis protein coq4, mitochondrial (B6QTE1; by sequence model)
- Talaromyces stipitatus (strain ATCC 10500 / CBS 375.48 / QM 6759 / NRRL 1006) (Penicillium stipitatum): coq4, Ubiquinone biosynthesis protein coq4, mitochondrial (B8MLN6; by sequence model)
- Trypanosoma brucei brucei (strain 927/4 GUTat10.1): Tb11.01.5180, Ubiquinone biosynthesis protein COQ4 homolog, mitochondrial (Q382H9; by sequence model)
- Trypanosoma cruzi (strain CL Brener): Tc00.1047053510357.70, Ubiquinone biosynthesis protein COQ4 homolog 1, mitochondrial (Q4DBV7; by sequence model); Tc00.1047053506753.170, Ubiquinone biosynthesis protein COQ4 homolog 2, mitochondrial (Q4DLX3; by sequence model)
- Uncinocarpus reesii (strain UAMH 1704) (Gymnoascus siglerae): COQ4, Ubiquinone biosynthesis protein COQ4, mitochondrial (C4JE58; by sequence model)
- Vanderwaltozyma polyspora (strain ATCC 22028 / DSM 70294 / BCRC 21397 / CBS 2163 / NBRC 10782 / NRRL Y-8283 / UCD 57-17) (Kluyveromyces polysporus): COQ4, Ubiquinone biosynthesis protein COQ4, mitochondrial (A7TMI3; by sequence model)
- Xenopus laevis (African clawed frog): coq4, Ubiquinone biosynthesis protein COQ4 homolog, mitochondrial (A9JS49; by sequence model)
- Xenopus tropicalis (Western clawed frog) (Silurana tropicalis): coq4, Ubiquinone biosynthesis protein COQ4 homolog, mitochondrial (Q28CM7; by sequence model)
- Yarrowia lipolytica (strain CLIB 122 / E 150) (Yeast) (Candida lipolytica): COQ4, Ubiquinone biosynthesis protein COQ4, mitochondrial (Q6C074; by sequence model)
- Zygosaccharomyces rouxii (Yeast) (Saccharomyces rouxii): COQ4, Ubiquinone biosynthesis protein COQ4, mitochondrial (C5DT13; by sequence model)

Literature: PMID:38425362
